Target: CBR3
Organism: Homo sapiens
Identifier: O75828
Protein name: Carbonyl reductase [NADPH] 3

Regulation collected from pathway and interaction resources:
- NFE2L2 (Nuclear factor erythroid 2-related factor 2) acts on CBR3 [NRF2ome; PMID 20806931]
- NFE2L2 (Nuclear factor erythroid 2-related factor 2) induces transcription of CBR3 [ExTRI, NTNU.Curated; PMID 20806931, 22001310]
- Small molecules without a cited paper, each acts on CBR3: 3385, 36314, 41867, 42890, 6253 [CancerDrugsDB]
- Binding partners, no direction known: ARIH2 [HPRD, SPIKE; PMID 16169070]; BICD2 [HINT, HuRI; PMID 35914814]; CBR1 [HINT, IntAct; PMID 26496610, 33961781]; RAB35 [HPRD, SPIKE; PMID 16169070]; SDCBP [HINT, HuRI, IntAct; PMID 25910212, 31515488, 32296183]

Intercellular roles and location: ecm, intracellular